Lipoprotein biosynthesis (signal peptide cleavage) in Listeria monocytogenes serotype 4b (strain CLIP80459)

Class: Protein modification

Member: Lipoprotein signal peptidase, gene lspA (Lm4b_01860), UniProt C1KWE3, EC 3.4.23.36
  Release of signal peptides from bacterial membrane prolipoproteins. Hydrolyzes -Xaa-Yaa-Zaa-|-(S,diacylglyceryl)Cys-, in which Xaa is hydrophobic (preferably Leu), and Yaa (Ala or Ser) and Zaa (Gly or Ala) have small, neutral side chains.
  Location: Cell membrane; Multi-pass membrane protein
  Evidence for the pathway: by sequence model
